Ligand: Geranylgeranyl-PP
Organism: Homo sapiens

Receptors in cell-cell communication lists:
GGPS1 (Geranylgeranyl pyrophosphate synthase): listed by MEBOCOST; metabolite enzyme
MVK (Mevalonate kinase): listed by MEBOCOST; metabolite enzyme